15-oxoprostaglandin 13-reductase
Rhea reaction RHEA:11912

Enzyme classification: EC 1.3.1.48, 15-oxoprostaglandin 13-reductase
Equation: 13,14-dihydro-15-oxo-prostaglandin E2 + NADP(+) = 15-oxoprostaglandin E2 + NADPH + H(+)
Left side:
- 13,14-dihydro-15-oxo-prostaglandin E2 [13,14-dihydro-15-oxo-prostaglandin E2(1−)]: CHEBI:57402; formula C20H31O5, charge -1; SMILES CCCCCC(=O)CC[C@H]1[C@H](O)CC(=O)[C@@H]1C/C=C\CCCC(=O)[O-]
- NADP(+) [NADP(3−)]: CHEBI:58349; formula C21H25N7O17P3, charge -3; SMILES NC(=O)c1ccc[n+]([C@@H]2O[C@H](COP(=O)([O-])OP(=O)([O-])OC[C@H]3O[C@@H](n4cnc5c(N)ncnc54)[C@H](OP(=O)([O-])[O-])[C@@H]3O)[C@@H](O)[C@H]2O)c1
Right side:
- 15-oxoprostaglandin E2 [15-dehydro-prostaglandin E2(1−)]: CHEBI:57400; formula C20H29O5, charge -1; SMILES CCCCCC(=O)/C=C/[C@H]1[C@H](O)CC(=O)[C@@H]1C/C=C\CCCC(=O)[O-]
- NADPH [NADPH(4−)]: CHEBI:57783; formula C21H26N7O17P3, charge -4; SMILES NC(=O)C1=CN([C@@H]2O[C@H](COP(=O)([O-])OP(=O)([O-])OC[C@H]3O[C@@H](n4cnc5c(N)ncnc54)[C@H](OP(=O)([O-])[O-])[C@@H]3O)[C@@H](O)[C@H]2O)C=CC1
- H(+) [hydron]: CHEBI:15378; formula H, charge 1; SMILES [H+]
Reaction SMILES (left to right): CCCCCC(=O)CC[C@H]1[C@H](O)CC(=O)[C@@H]1C/C=C\CCCC(=O)[O-].NC(=O)C1=CC=C[N+]([C@@H]2O[C@H](COP(=O)([O-])OP(=O)([O-])OC[C@H]3O[C@@H](N4C=NC5=C4N=CN=C5N)[C@H](OP(=O)([O-])[O-])[C@@H]3O)[C@@H](O)[C@H]2O)=C1>>CCCCCC(=O)/C=C/[C@H]1[C@H](O)CC(=O)[C@@H]1C/C=C\CCCC(=O)[O-].NC(=O)C1=CN([C@@H]2O[C@H](COP(=O)([O-])OP(=O)([O-])OC[C@H]3O[C@@H](N4C=NC5=C4N=CN=C5N)[C@H](OP(=O)([O-])[O-])[C@@H]3O)[C@@H](O)[C@H]2O)C=CC1.[H+]
Status: approved, chemically balanced.
Gene Ontology function: GO:0047522 15-oxoprostaglandin 13-reductase [NAD(P)+] activity
Cross-references: Reactome R-HSA-2161692.3; MetaCyc 15-OXOPROSTAGLANDIN-13-REDUCTASE-RXN; KEGG R04557

Enzymes curated in Swiss-Prot (14 proteins, 7 organisms):
- Homo sapiens (Human): PTGR1, Prostaglandin reductase 1 (Q14914; physiological direction right-to-left; experimental; PMID:25619643); PTGR3, Prostaglandin reductase 3 (Q8N4Q0; by similarity); PTGR2, Prostaglandin reductase 2 (Q8N8N7; physiological direction right-to-left; experimental; PMID:19000823)
- Mus musculus (Mouse): Ptgr3, Prostaglandin reductase-3 (Q8BGC4; experimental; PMID:23821743); Ptgr2, Prostaglandin reductase 2 (Q8VDQ1; physiological direction right-to-left; experimental; PMID:17449869); Ptgr1, Prostaglandin reductase 1 (Q91YR9; physiological direction right-to-left; by similarity)
- Sus scrofa (Pig): PTGR1, Prostaglandin reductase 1 (Q29073; physiological direction right-to-left; experimental; PMID:9461497)
- Bos taurus (Bovine): PTGR3, Prostaglandin reductase-3 (Q24K16; by similarity); PTGR2, Prostaglandin reductase 2 (Q32L99; physiological direction right-to-left; by similarity); PTGR1, Prostaglandin reductase 1 (Q3SZJ4; physiological direction right-to-left; by similarity)
- Oryctolagus cuniculus (Rabbit): PTGR1, Prostaglandin reductase 1 (Q28719; physiological direction right-to-left; by similarity)
- Pongo abelii (Sumatran orangutan) (Pongo pygmaeus abelii): PTGR2, Prostaglandin reductase 2 (Q5R806; physiological direction right-to-left; by similarity)
- Rattus norvegicus (Rat): Ptgr1, Prostaglandin reductase 1 (P97584; physiological direction right-to-left; by similarity); Ptgr2, Prostaglandin reductase 2 (Q5BK81; physiological direction right-to-left; by similarity)

Literature: PMID:19000823, PMID:17449869, PMID:25619643, PMID:23821743
